A pathway in Mus musculus.

How the pathway is wired:
- Na⁺ is linked to Na⁺
- Cl⁻ is linked to Cl⁻
- KS-WNK1:WNK4 {P}:WNK1 {P} complex modifies SPAK (Stk39) {P}
- SPAK (Stk39) {P} modifies NCC (Slc12a3) {P}
- K⁺ is linked to K⁺

Also drawn, without a connecting line: KS-WNK1:WNK1:WNK4:Cl⁻ complex; NCC (Slc12a3); SPAK (Stk39); Cab39; kir5.1 (Kcnj16); CLC-K2 (Clcnkb); kir4.1 (Kcnj10)

Members (8): Kcnj16, Kcnj10, Wnk1, Wnk4, Cab39, Stk39, Clcnkb, Slc12a3

Compounds: Na⁺, Cl⁻, K⁺

Pathway name: Distal convoluted tubule 1 (DCT1) cell
Mus musculus pathway, WikiPathways WP4183
Classified as: transporting cell; transport pathway; kidney loop of Henle thick ascending limb epithelial cell; regulatory pathway; Bartter disease; kidney distal convoluted tubule epithelial cell; kidney epithelial cell

The major function of the distal convoluted tubule 1 cell (DCT1 cell) in the kidney is to maintain proper iron, solute and water homeostasis. The cells are polarized and located in the nephron duct where they have unique transport functions which are maintained by specialized K⁺, Na⁺, and Cl⁻ channels in the proximal or distal part of the cell.

Diagram labels: Pro-Urine; Apical Membrane; Terminal Kinase; Kinase Scaffold; Active Complex; Inactive Complex; Low Potassium; High Potassium; ACTIVE; INACTIVE
References:
- Hamilton KL et al. (2012) Basolateral membrane K+ channels in renal epithelial cells. Am J Physiol Renal Physiol. PMID 22338089
- Welling PA (2016) Roles and Regulation of Renal K Channels. Annu Rev Physiol. PMID 26654186